ZNF639: pathway-derived functional interactions
Reactome functional interaction network. Organism: Homo sapiens.

- ZNF639 is acted on by [expression control] CTCF.